Pathway figure: Recent Advances in the Biosynthesis of Natural Sugar Substitutes in Yeast
Paper: Recent Advances in the Biosynthesis of Natural Sugar Substitutes in Yeast. Jian Li, et al. J Fungi (Basel). 2023 Sep;9(9):907. PMC10533046, F3
Automatic matches of the figure's words to Homo sapiens gene names (unchecked): KLHL27, UGT1A1, GER

Caption: Biosynthetic pathway of steviol glycosides and glycyrrhizin in yeasts. FPS: farnesyl pyrophosphate synthase; CPPS: ent-copalyl diphosphate synthase; KS: kaurene synthase; GfKS: kaurene synthase from Gibberella fujikuroi; KO: ent-kaurene oxidase; KAH: kaurenoic acid 13α-hydroxylase; EKA: ent-kaurenoic acid; UGT74G1, UGT85C2, UGT91D2, UGT40087, UGTSL2, EUGT11 and UGT1A1: UDP-glycosyltransferase; GgbAS: β-amyrin synthase; CYP88D6 and CYP72A63: cytochrome P450 enzymes; GA: glycyrrhetinic acid; GAMG: glycyrrhetic acid 3-O-mono-β-d-glucuronide; EKA: ent-kaurenoic acid; 19-SMG: steviol-19-O-glucoside; 13-SMG: Steviol-13-O-monoglucoside; STV: stevioside; Reb A: rebaudioside A; Reb B: rebaudioside B; Reb D: rebaudioside D; Reb M: rebaudioside M.
